CSI1 (SGD:S000004627)
GO-CAM causal activity model. Organism: Saccharomyces cerevisiae S288C.

Annotated activities:
- CSI1 acts in cellular response to pheromone (part of conjugation with cellular fusion) [mutant phenotype: PMID 12446563]
- CSI1 has no recorded molecular function [no data found: GO_REF:0000015]
- CSI1 acts in protein deneddylation [mutant phenotype: PMID 12186635]
Other statements:
- CSI1 (part of COP9 signalosome) [direct assay: PMID 12446563]